Organism: Trichormus variabilis (strain ATCC 29413 / PCC 7937) (Anabaena variabilis)

Sub-pathway: protein N(6)-(lipoyl)lysine from octanoyl-[acyl-carrier-protein]
Step 1 of 2: Octanoyltransferase, gene lipB (Ava_3883), UniProt Q3M698, EC 2.3.1.181
  octanoyl-[ACP] + L-lysyl-[protein] = N(6)-octanoyl-L-lysyl-[protein] + holo-[ACP] + H(+) [RHEA:17665]
  Location: Cytoplasm
  Evidence for the pathway: by sequence model

Pathway: protein lipoylation via endogenous pathway (protein modification) in Trichormus variabilis (strain ATCC 29413 / PCC 7937) (Anabaena variabilis).
